Organism: Erythrobacter litoralis (strain HTCC2594)

Sub-pathway: L-arginine from L-ornithine and carbamoyl phosphate
Step 2 of 3: Argininosuccinate synthase, gene argG (ELI_07850), UniProt Q2N9H9, EC 6.3.4.5
  L-citrulline + L-aspartate + ATP = 2-(N(omega)-L-arginino)succinate + AMP + diphosphate + H(+) [RHEA:10932]
  Location: Cytoplasm
  Evidence for the pathway: by sequence model

Sub-pathway: N(2)-acetyl-L-ornithine from L-glutamate
Step 2 of 4: Acetylglutamate kinase, gene argB (ELI_11540), UniProt Q2N7E1, EC 2.7.2.8
  N-acetyl-L-glutamate + ATP = N-acetyl-L-glutamyl 5-phosphate + ADP [RHEA:14629]
  Location: Cytoplasm
  Evidence for the pathway: by sequence model

Pathway: L-arginine biosynthesis (amino-acid biosynthesis) in Erythrobacter litoralis (strain HTCC2594).
